# UDP-2-acetamido-2,6-dideoxy-beta-L-glucose
KEGG compound C22260
Also called: UDP-L-QuiNAc

Properties:
  Formula: C17H27N3O16P2
  Exact mass: 591.0867
  Mol weight: 591.35

Reactions:
  UDP-2-acetamido-2,6-dideoxy-beta-L-mannose <=> UDP-2-acetamido-2,6-dideoxy-beta-L-glucose (R12551, EC 5.1.3.-)
